Kinetic measurements of one enzymatic reaction
Rattus norvegicus: gluconolactonase (EC 3.1.1.17). Source: Purification and comparison of sex-dependent and sex-independent gulonolactonase of rats (PMID 4198064).
  forward direction; tissue kidney; cofactor Mn2+; rate law Michaelis-Menten; pH 6.8, 28 °C; Km(D-Galactono-1,5-lactone) 0.0218 M, concentration(Mn2+) 0.0167 M
  forward direction; tissue liver; cofactor Mn2+; rate law Michaelis-Menten; pH 6.8, 28 °C; Vmax 0.001033 mol s^-1 g^-1, concentration(Mn2+) 0.0167 M, Km(D-Galactono-1,5-lactone) 0.0209 M

Reaction: H2O + D-Galactono-1,5-lactone <-> D-Galactonate (SABIO-RK)